Sars: innate immunity interactions
Curated in InnateDB. Organism: Mus musculus.

Ppp2ca interacts with Sars (physical association). pull down, fibroblast, embryonic fibroblast cell line, PMID 17163575